I-152 compound
Mus musculus, Comparative Toxicogenomics Database, MeSH C436346

Interactions in context:
- I-152 compound inhibits the reaction [[Lipopolysaccharides co-treated with IFNG protein] results in increased expression of and results in increased secretion of IL12B protein] (PMID 23536773)
- I-152 compound inhibits the reaction [[Lipopolysaccharides co-treated with IFNG protein] results in increased expression of IL12B mRNA] (PMID 23536773)
- I-152 compound promotes the reaction [[Lipopolysaccharides co-treated with IFNG protein] results in increased expression of and results in increased secretion of IL27 protein] (PMID 23536773)
- I-152 compound promotes the reaction [[[Lipopolysaccharides co-treated with IFNG protein] results in increased phosphorylation of and results in increased activity of STAT1 protein] which results in increased expression of IRF1 protein] (PMID 23536773)
